DERL1
Organism: Homo sapiens

Complexes listed under this subunit:
DERL1 x4 [PDB; PDB:7czb]
Retrotranslocation complex: GEMIN4, SYVN1, DERL1 [CORUM, Compleat; PMID 16186510]